# Ergotamine (INN)
KEGG drug D07906

Properties:
* Formula: C33H35N5O5
* Exact mass: 581.2638
* Mol weight: 581.66
* Source: Claviceps purpurea

Efficacy:
* Antimigraine, Vasoconstrictor, alpha1-Adrenergic receptor antagonist, Serotonin receptor antagonist

Targets:
* ADRA1
* HTR1A
* HTR1B
* HTR1D

Pathways of the targets:
* Calcium signaling pathway (hsa04020)
* cGMP-PKG signaling pathway (hsa04022)
* Neuroactive ligand-receptor interaction (hsa04080)
* Vascular smooth muscle contraction (hsa04270)

Metabolism:
* Enzyme: CYP3A4

Class:
* Neuropsychiatric agent
* DG01472  Dopamine agonist
* DG01468  Dopamine D2-receptor agonist
* DG01964  Ergot alkaloid
* DG01982  Antimigraine, ergot alkaloid
* Analgesic
* DG01518  5-HT1B/1D-receptor agonist
* Metabolizing enzyme substrate
* DG01633  CYP3A/CYP3A4 substrate
* DG02913  CYP3A4 substrate

Classification:
* Anatomical Therapeutic Chemical (ATC) classification > G GENITO URINARY SYSTEM AND SEX HORMONES > G02 OTHER GYNECOLOGICALS > G02A UTEROTONICS > G02AB Ergot alkaloids > G02AB02 Ergot alkaloids
* Anatomical Therapeutic Chemical (ATC) classification > N NERVOUS SYSTEM > N02 ANALGESICS > N02C ANTIMIGRAINE PREPARATIONS > N02CA Ergot alkaloids > N02CA02 Ergotamine
* Drug groups > Neuropsychiatric agent > DG01472  Dopamine agonist > DG01468  Dopamine D2-receptor agonist > DG00834  Ergotamine
* Drug groups > Neuropsychiatric agent > DG01964  Ergot alkaloid > DG01982  Antimigraine, ergot alkaloid > DG00834  Ergotamine
* Drug groups > Analgesic > DG01518  5-HT1B/1D-receptor agonist > DG00834  Ergotamine
* Drug groups > Metabolizing enzyme substrate > DG01633  CYP3A/CYP3A4 substrate > DG02913  CYP3A4 substrate > DG00834  Ergotamine
* Target-based classification of drugs > G Protein-coupled receptors > Rhodopsin family > Adrenaline > ADRA1
* Target-based classification of drugs > G Protein-coupled receptors > Rhodopsin family > Serotonin > HTR1A
* Target-based classification of drugs > G Protein-coupled receptors > Rhodopsin family > Serotonin > HTR1B
* Target-based classification of drugs > G Protein-coupled receptors > Rhodopsin family > Serotonin > HTR1D
* Drug metabolizing enzymes and transporters [br08309.html] > Drug metabolizing enzymes

Comment:
* Ergot alkaloid
* Same as: C07544
* ATC code: G02AB02 N02CA02
* Chemical structure group: DG00834
* Product (DG00834): D00679<US>

Cross-references:
* CAS: 113-15-5
* PubChem: 96024602
* PDB-CCD: ERM[PDBj]
* LigandBox: D07906
* NIKKAJI: J2.889D
